# References for The Major Intrinsic Protein (MIP) Family (TC 1.A.8)

Bienert, G.P., M.D. Schüssler, and T.P. Jahn. (2008). Metalloids: essential, beneficial or toxic? Major intrinsic proteins sort it out. Trends Biochem. Sci. 33: 20-26.
Amezcua-Romero, J.C., O. Pantoja, and R. Vera-Estrella. (2010). Ser123 is essential for the water channel activity of McPIP2;1 from Mesembryanthemum crystallinum. J. Biol. Chem. [Epub: Ahead of Print]
Beitz, E., S. Pavlovic-Djuranovic, M. Yasui, P. Agre, and J.E. Schultz. (2004). Molecular dissection of water and glycerol permeability of the aquaglyceroporin from Plasmodium falciparum by mutational analysis. Proc. Natl. Acad. Sci. USA 101: 1153-1158.
Bertl, A., and R. Kaldenhoff. (2007). Function of a separate NH3-pore in Aquaporin TIP2;2 from wheat. FEBS Lett. 581: 5413-5417.
Bienert, G.P., A.L. Moller, K.A. Kristiansen, A. Schulz, I.M. Moller, J.K. Schjoerring, and T.P. Jahn. (2007). Specific aquaporins facilitate the diffusion of hydrogen peroxide across membranes. J. Biol. Chem. 282: 1183-1192.
Buzhynskyy, N., J.F. Girmens, W. Faigle, S. Scheuring. (2007). Human cataract lens membrane at subnanometer resolution. J. Mol. Biol. 374: 162-169.
Calamita, G., B. Kempf, M. Bonhivers, W.R. Bishai, E. Bremer, and P. Agre. (1998). Regulation of the Escherichia coli water channel gene aqpZ. Proc. Natl. Acad. Sci. USA 95: 3627-3631.
Calamita. G. (2000). The Escherichia coli aquaporin-Z water channel. Mol. Microbiol. 37: 254-262.
Carbrey, J.M., D.A. Gorelick-Feldman, D. Kozono, J. Praetorius, S. Nielsen, and P. Agre. (2003). Aquaglyceroporin AQP9: solute permeation and metabolic control of expression in liver. Proc. Natl. Acad. Sci. USA 100: 2945-2950.
Carbrey, J.M., M. Bonhivers, J.D. Boeke, and P. Agre. (2001). Aquaporins in Saccharomyces: characterization of a second functional water channel protein. Proc. Natl. Acad. Sci. USA 98: 1000-1005.
Chiba, Y., N. Mitani, N. Yamaji, and J.F. Ma. (2009). HvLsi1 is a silicon influx transporter in barley. Plant J. 57: 810-818.
Choi, W.G., and D.M. Roberts. (2007). Arabidopsis NIP2;1, a major intrinsic protein transporter of lactic acid induced by anoxic stress. J. Biol. Chem. 282: 24209-24218.
Chrispeels, M.J. and C. Maurel. (1994). Aquaporins: the molecular basis of facilitated water movement through living plant cells? Plant Physiol. 105: 9-13.
Dean, R.M., R.L. Rivers, M.L. Zeide, and D.M. Roberts. (1999). Purification and functional reconstitution of soybean nodulin 26. An aquaporin with water and glycerol transport properties. Biochemistry 38: 347-353.
Deen, P.M.T. and C.H. van Os. (1998). Epithelial aquaporins. Curr. Opin. Cell Biol. 10: 435-442.
Dynowski, M., G. Schaaf, D. Loque, O. Moran, and U. Ludewig. (2008). Plant plasma membrane water channels conduct the signalling molecule H2O2. Biochem. J. 414: 53-61.
Engel, A., Y. Fujiyoshi, and P. Agre. (2000). The importance of aquaporin water channel protein structures. EMBO J. 19: 800-806.
Engel, A., Y. Fujiyoshi, T. Gonen, and T. Walz. (2008). Junction-forming aquaporins. Curr. Opin. Struct. Biol. 18: 229-235.
Fenton, R.A., H.B. Moeller, J.D. Hoffert, M.J. Yu, S. Nielsen, and M.A. Knepper. (2008). Acute regulation of aquaporin-2 phosphorylation at Ser-264 by vasopressin. Proc. Natl. Acad. Sci. U. S. A. 105: 3134-3139.
Figarella, K., M. Rawer, N.L. Uzcategui, B.K. Kubata, K. Lauber, F. Madeo, S. Wesselborg, and M. Duszenko. (2005). Prostaglandin D2 induces programmed cell death in Trypanosoma brucei bloodstream form. Cell Death Differ. 12: 335-346.
Figarella, K., N.L. Uzcategui, Y. Zhou, A. LeFurgey, M. Ouellette, H. Bhattacharjee, and R. Mukhopadhyay. (2007). Biochemical characterization of Leishmania major aquaglyceroporin LmAQP1: possible role in volume regulation and osmotaxis. Mol. Microbiol. 65: 1006-1017.
Froger, A., J.-P. Rolland, P. Bron, V. Lagrée, F. Le Cahérec, S. Deschamps, J.-F. Hubert, I. Pellerin, D. Thomas, and C. Delamarche. (2001). Functional characterization of a microbial aquaglyceroporin. Microbiology 147: 1129-1135.
Fu, D., A. Libson, L.J.W. Miercke, C. Weitzman, P. Nollert, J. Krucinski, and R.M. Stroud. (2000). Structure of a glycerol-conducting channel and the basis for its selectivity. Science 290: 481-486.
Gerbeau, P., J. Güçlü, P. Ripoche, and C. Maurel. (1999). Aquaporin Nt-TIPa can account for the high permeability of tobacco cell vacuolar membrane to small neutral solutes. Plant J. 18: 577-587.
Gonen, T. and T. Walz. (2006). The structure of aquaporins. Q. Rev. Biophys. 39: 361-396.
Gonen, T., P. Sliz, J. Kistler, Y. Cheng, and T. Walz. (2004b). Aquaporin-0 membrane junctions reveal the structure of a closed water pore. Nature 429: 193-197.
Gonen, T., Y. Cheng, J. Kistler, and T. Walz. (2004a). Aquaporin-0 membrane junctions form upon proteolytic cleavage. J. Mol. Biol. 342: 1337-1345.
Gonen, T., Y. Cheng, P. Sliz, Y. Hiroaki, Y. Fujiyoshi, S.C. Harrison, and T. Walz. (2005). Lipid-protein interactions in double-layered two-dimensional AQP0 crystals. Nature 438: 633-638. Erratum in: Nature (2006) 441: 248.
Gourbal, B., N. Sonuc, H. Bhattacharjee, D. Legare, S. Sundar, M. Ouellette, B.P. Rosen, and R. Mukhopadhyay. (2004). Drug uptake and modulation of drug resistance in Leishmania by an aquaglyceroporin. J. Biol. Chem. 279: 31010-31017.
Hara-Chikuma, M., and A.S. Verkman. (2008). Prevention of skin tumorigenesis and impairment of epidermal cell proliferation by targeted aquaporin-3 gene disruption. Mol. Cell. Biol. 28: 326-332.
Heymann, J.B. and A. Engel. (2000). Structural clues in the sequences of the aquaporins. J. Mol. Biol. 295: 1039-1053.
Horsefield, R., K. Nordén, M. Fellert, A. Backmark, S. Törnroth-Horsefield, A.C. Terwisscha van Scheltinga, J. Kvassman, P. Kjellbom, U. Johanson, and R. Neutze. (2008). High-resolution x-ray structure of human aquaporin 5. Proc. Natl. Acad. Sci. USA 105: 13327-13332.
Hub, J.S. and B.L. de Groot. (2008). Mechanism of selectivity in aquaporins and aquaglyceroporins. Proc. Natl. Acad. Sci. USA 105: 1198-1203.
Ikeda, M., E. Beitz, D. Kozono, W.B. Guggino, P. Agre, and M. Yasui. (2002). Characterization of aquaporin-6 as a nitrate channel in mammalian cells. Requirement of pore-lining residue threonine. J. Biol. Chem. 277: 39873-39879.
Isayenkov, S.V. and F.J. Maathuis. (2008). The Arabidopsis thaliana aquaglyceroporin AtNIP7;1 is a pathway for arsenite uptake. FEBS Lett. 582: 1625-1628.
Ishikawa, F., S. Suga, T. Uemura, M.H. Sato, and M. Maeshima. (2005). Novel type aquaporin SIPs are mainly localized to the ER membrane and show cell-specific expression in Arabidopsis thaliana. FEBS Lett. 579: 5814-5820.
Jiang, J., B.V. Daniels, and D. Fu. (2006). Crystal structure of AqpZ tetramer reveals two distinct Arg-189 conformations associated with water permeation through the narrowest constriction of the water-conducting channel. J. Biol. Chem. 281: 454-460.
Kikawada, T., A. Saito, Y. Kanamori, M. Fujita, K. Snigórska, M. Watanabe, and T. Okuda. (2008). Dehydration-inducible changes in expression of two aquaporins in the sleeping chironomid, Polypedilum vanderplanki. Biochim. Biophys. Acta. 1778: 514-520.
Kozono, D., X. Ding, I. Iwasaki, X. Meng, Y. Kamagata, P. Agre, and Y. Kitagawa. (2003). Functional expression and characterization of an archaeal aquaporin. AqpM from Methanothermobacter marburgensis. J. Biol. Chem. 278: 10649-10656.
Li, H., S. Lee, and B.K. Jap. (1997). Molecular design of aquaporin-1 water channel as revealed by electrocrystallography. Nature Struc. Biol. 4: 263-265.
Li, J. and A.S. Verkman. (2001). Impaired hearing in mice lacking aquaporin-4 water channels. J. Biol. Chem. 276: 31233-31237.
Li, R.Y., Y. Ago, W.J. Liu, N. Mitani, J. Feldmann, S.P. McGrath, J.F. Ma, and F.J. Zhao. (2009). The rice aquaporin Lsi1 mediates uptake of methylated arsenic species. Plant Physiol. 150: 2071-2080.
Loqué, D., U. Ludewig, L. Yuan, and N. von Wirén. (2005). Tonoplast intrinsic proteins AtTIP2;1 and AtTIP2;3 facilitate NH3 transport into the vacuole. Plant Physiology 137: 671-680.
Lu, D.C., H. Zhang, Z. Zador, and A.S. Verkman. (2008). Impaired olfaction in mice lacking aquaporin-4 water channels. FASEB J. 22: 3216-3223.
Ma, J.F., K. Tamai, N. Yamaji, N. Mitani, S. Konishi, M. Katsuhara, M. Ishiguro, Y. Murata, and M. Yano. (2007b). A silicon transporter in rice. Nature 440: 688-691.
Ma, J.F., N. Yamaji, K. Tamai, and N. Mitani. (2007a). Genotypic difference in silicon uptake and expression of silicon transporter genes in rice. Plant Physiol. 145: 919-924.
Mahdieh, M., A. Mostajeran, T. Horie, and M. Katsuhara. (2008). Drought stress alters water relations and expression of PIP-type aquaporin genes in Nicotiana tabacum plants. Plant Cell Physiol. 49: 801-813.
Mallo, R.C. and Ashby, M.T. (2006). AqpZ-mediated water permeability in Escherichia coli measured by stopped-flow spectroscopy. J. Bacteriol. 188:820-822.
McDermott, J.R., X. Jiang, L.C. Beene, B.P. Rosen, and Z. Liu. (2009). Pentavalent methylated arsenicals are substrates of human AQP9. Biometals. [Epub: Ahead of Print]
Meng, Y.-L., Z. Liu, and B.P. Rosen. (2004). As(III) and Sb(III) uptake by GlpF and efflux by ArsB in Escherichia coli. J. Biol. Chem. 279: 18334-18341.
Mitani N., N. Yamaji, J.F. Ma. (2008). Characterization of substrate specificity of a rice silicon transporter, Lsi1. Pflugers Arch : .
Moe, S.E., J.G. Sorbo, R. Sogaard, T. Zeuthen, O. Petter Ottersen, and T. Holen. (2008). New isoforms of rat Aquaporin-4. Genomics 91: 367-377.
Murata, K., K. Mitsuoka, T. Hirai, T. Walz, P. Agre, J.B. Heymann, A. Engel, and Y. Fujiyoshi. (2000). Structural determinants of water permeation through aquaporin-1. Science 407: 599-605.
Najafabadi, H.S., N. Torabi, and M. Chamankhah. (2008). Designing multiple degenerate primers via consecutive pairwise alignments. BMC Bioinformatics 9: 55.
Nemeth-Cahalan, K.L., K. Kalman, A. Froger, and J. E. Hall. (2007). Zinc Modulation of Water Permeability Reveals that Aquaporin 0 Functions as a Cooperative Tetramer. J. Gen. Physiol. 130(5):457-464.
Niemietz, C.M. and S.D. Tyerman. (2000). Channel-mediated permeation of ammonia gas through the peribacteroid membrane of soybean nodules. FEBS Lett. 465: 110-114.
Nozaki, K., D. Ishii, and K. Ishibashi. (2008). Intracellular aquaporins: clues for intracellular water transport? Pflugers Arch 456(4): 701-707.
Oliveira, R., F. Lages, M. Silva-Graça, and C. Lucas. (2003). Fps1p channel is the mediator of the major part of glycerol passive diffusion in Saccharomyces cerevisiae: artefacts and re-definitions. Biochim. Biophys. Acta. 1613: 57-71.
Park, J.H. and M.H. Saier, Jr. (1996). Phylogenetic characterization of the MIP family of transmembrane channel proteins. J. Membr. Biol. 153: 171-180.
Pietrement, C., N. Da Silva, C. Silberstein, M. James, M. Marsolais, A. Van Hoek, D. Brown, N. Pastor-Soler, N. Ameen, R. Laprade, V. Ramesh, and S. Breton. (2008). Role of NHERF1, Cystic Fibrosis transmembrane conductance regulator, and cAMP in the regulation of aquaporin 9. J. Biol. Chem. 283: 2986-2996.
Pillitteri, L.J., N.L. Bogenschutz, and K.U. Torii. (2008). The bHLH protein, MUTE, controls differentiation of stomata and the hydathode pore in arabidopsis. Plant Cell Physiol. 49: 934-943.
Reizer, J., A. Reizer, and M.H. Saier, Jr. (1993). The MIP family of integral membrane channel proteins: sequence comparisons, evolutionary relationships, reconstructed pathway of evolution and proposed functional differentiation of the two repeated halves of the proteins. Crit. Rev. Biochem. Mol. Biol. 28: 235-257.
Saparov, S.M., D. Kozono, U. Rothe, P. Agre, and P. Pohl. (2001). Water and ion permeation of aquaporin-1 in planar lipid bilayers. Major differences in structural determinants and stoichiometry. J. Biol. Chem. 276: 31515-31520.
Saparov, S.M., K. Liu, P. Agre, and P. Pohl. (2007). Fast and selective ammonia transport by aquaporin-8. J. Biol. Chem. 282: 5296-5301.
Shukla, V.K. and M.J. Chrispeels. (1998). Aquaporins: their role and regulation in cellular water movement. NATO-ASI Series (subseries H). Cellular integration of signaling pathways in plant development, pp.11-22. Springer-Verlag.
Sidoux-Walter, F., N. Pettersson, and S. Hohmann. (2004). The Saccharomyces cerevisiae aquaporin Aqy1 is involved in sporulation. Proc. Natl. Acad. Sci. USA 101: 17422-17427.
Soria, L.R., E. Fanelli, N. Altamura, M. Svelto, R.A. Marinelli, and G. Calamita. (2010). Aquaporin-8-facilitated mitochondrial ammonia transport. Biochem. Biophys. Res. Commun. [Epub: Ahead of Print]
Soto, G., K. Alleva, M.A. Mazzella, G. Amodeo, and J.P. Muschietti. (2008). AtTIP1;3 and AtTIP5;1, the only highly expressed Arabidopsis pollen-specific aquaporins, transport water and urea. FEBS Lett. 582: 4077-4082.
Suzuki, H., K. Nishikawa, Y. Hiroaki, and Y. Fujiyoshi. (2008). Formation of aquaporin-4 arrays is inhibited by palmitoylation of N-terminal cysteine residues. Biochim. Biophys. Acta. 1778(4): 1181-1189.
Törnroth-Horsefield, S., Y. Wang, K. Hedfalk, U. Johanson, M. Karlsson, E. Tajkhorshid, R. Neutze, and P. Kjellbom. (2006). Structural mechanism of plant aquaporin gating. Nature 439: 688-694.
Takano, J., M. Wada, U. Ludewig, G. Schaaf, N. von Wirén, and T. Fujiwara. (2006). The Arabidopsis major intrinsic protein NIP5;1 is essential for efficient boron uptake and plant development under boron limitation. The Plant Cell 18: 1498-1509.
Tani, K., T. Mitsuma, Y. Hiroaki, A. Kamegawa, K. Nishikawa, Y. Tanimura, and Y. Fujiyoshi. (2009). Mechanism of aquaporin-4's fast and highly selective water conduction and proton exclusion. J. Mol. Biol. 389: 694-706.
Uehlein, N., B. Otto, D.T. Hanson, M. Fischer, N. McDowell, and R. Kaldenhoff. (2008). Function of Nicotiana tabacum Aquaporins as Chloroplast Gas Pores Challenges the Concept of Membrane CO2 Permeability. Plant Cell 20: 648-657.
Uehlein, N., C. Lovisolo, F. Siefritz, and R. Kaldenhoff. (2003). The tobacco aquaporin NtAQP1 is a membrane CO2 pore with physiological functions. Nature (in press).
Uzcategui, N.L., A. Szallies, S. Pavlovic-Djuranovic, M. Palmada, K. Figarella, C. Boehmer, F. Lang, E. Beitz, and M. Duszenko. (2004). Cloning, heterologous expression, and characterization of three aquaglyceroporins from Trypanosoma brucei. J. Biol. Chem. 279: 42669-42676.
Verdoucq, L., A. Grondin, and C. Maurel. (2008). Structure-function analysis of plant aquaporin AtPIP2;1 gating by divalent cations and protons. Biochem. J. 415: 409-416.
Viadiu, H., T. Gonen, and T. Walz. (2007). Projection map of aquaporin-9 at 7 Å resolution. J. Mol. Biol. 367: 80-88.
Wysocki, R., C.C. Chéry, D. Wawrzycka, M. Van Hulle, R. Cornelis, J.M. Thevelein, and M.J. Tamás. (2001). The glycerol channel Fps1p mediates the uptake of arsenite and antimonite in Saccharomyces cerevisiae. Mol. Microbiol. 40: 1391-1401.
Yang, B., Z. Zador, and A.S. Verkman. (2008). Glial cell aquaporin-4 overexpression in transgenic mice accelerates cytotoxic brain swelling. J. Biol. Chem. 283: 15280-15286.
Yang, H.-C., J. Cheng, T.M. Finan, B.P. Rosen, and H. Bhattacharjee. (2005). Novel pathway for arsenic detoxification in the legume symbiont Sinorhizobium meliloti. J. Bacteriol. 187: 6991-6997.
Yasui, M., A. Hazama, T.-H. Kwon, S. Nielsen, W.B. Guggino, and P. Agre. (1999). Rapid gating and anion permeability of an intracellular aquaporin. Nature 402: 184-187.
Yool, A.J. (2007). Dominant-negative suppression of big brain ion channel activity by mutation of a conserved glutamate in the first transmembrane domain. Gene Expr. 13: 329-337.
Yu, X.S., X. Yin, E.M. Lafer, and J.X. Jiang. (2005). Developmental regulation of the direct interaction between the intracellular loop of connexin 45.6 and the C terminus of major intrinsic protein (aquaporin-0). J. Biol. Chem. 280: 22081-22090.
Zardoya, R. and S. Villalba. (2001). A phylogenetic framework for the aquaporin family in eukaryotes. J. Mol. Evol. 52: 391-404.
Zeuthen T., B. Wu, S. Pavlovic-Djuranovic, L.M. Holm, N.L. Uzcategui, M. Duszenko, J.F. Kun, J.E. Schultz, E. Beitz. (2006). Ammonia permeability of the aquaglyceroporins from Plasmodium falciparum, Toxoplasma gondii and Trypansoma brucei. Mol. Microbiol. 61: 1598-1608.